NitT/TauT family transport system ATP-binding protein
KEGG ortholog K02049
Symbol: ABC.SN.A

[Functional classification]
* KEGG Orthology (KO) > Brite Hierarchies > Protein families: signaling and cellular processes > Transporters
* Transporters > ABC transporters, prokaryotic type > Mineral and organic ion transporters > NitT/TauT family transporter

[Genes in model organisms]
* Bacillus subtilis subsp. subtilis 168: ytlC
* Pseudomonas aeruginosa PAO1: PA2329, PA3514
* Synechocystis sp. PCC 6803: nrtD

[Cross-references]
* COG: COG1116
* TC: 3.A.1.16 3.A.1.17

[References]
* Saier MH Jr. Families of transmembrane transporters selective for amino acids and their derivatives. Microbiology 146 ( Pt 8):1775-95 (2000) doi:10.1099/00221287-146-8-1775
